Phosphatidate phosphatase regulates membrane phospholipid synthesis via phosphatidylserine synthase
Phosphatidate phosphatase regulates membrane phospholipid synthesis via phosphatidylserine synthase. George M. Carman, et al. Adv Biol Regul. ;67:49-58. PMC5807113, F3

The pathways shown for the synthesis of lipids include the relevant steps discussed in this review. A more comprehensive figure for the synthesis of triacylglycerol and membrane phospholipids via the CDP-diacylglycerol and Kennedy pathways may be found in reference (). The CDP-diacylglycerol pathway of phospholipid synthesis is highlighted in pink, whereas the Kennedy pathway is shown in grey to indicate its minor role in phospholipid synthesis in cells grown without choline (Cho) or ethanolamine (Etn). The reactions catalyzed by the CHO1-encoded PSS, PAH1-encoded PAP, and DGK1-encoded diacylglycerol kinase are indicated. Abbreviations: PA, phosphatidate; DAG, diacylglycerol; TAG, triacylglycerol; CDP-DAG, CDP-diacylglycerol; PS, phosphatidylserine; PE, phosphatidylethanolamine; PC, phosphatidylcholine; PI, phosphatidylinositol.

Automatic matches of the figure's words to Mus musculus gene names (unchecked): Tag, pc, Ps
